Catabolic division of labor in the utilization of mixed carbon sources
Balancing Cell Growth and Product Synthesis for Efficient Microbial Cell Factories. Linxia Liu, et al. Adv Sci (Weinh). 2025 Oct;12(40). PMC12561436, F3

Catabolic division of labor in the utilization of mixed carbon sources. A) Schematic representation of myo‐inostitol production via the synergetic carbon utilization and Pyr‐coupled mechanism in E. coli. G6P is the metabolic node of this study. Adapted with permission.[ 126 ] Copyright 2020, Wiley. B) Strategy for the catabolic division of labor in the utilization of mixed glycerol/glucose carbon sources for GlcNAc production. Adapted with permission.[ 127 ] Copyright 2021, American Chemical Society. C) Metabolic design of the strain in which the Dahms pathway was introduced for cell density. Adapted with permission.[ 129 ] Copyright 2021, Springer Nature. D) Schematic diagram illustrating the engineered partitioning of carbon‐source flux between glycolysis and the TCA cycle to facilitate α‐carotene biosynthesis. Adapted with permission.[ 20 ] Copyright 2024, Elsevier. I1P, myo‐inositol 1‐phosphate; DHS, dehydroshikimate. GlcNAC, N‐Acetyl‐glucosamine. MEP, Methylerythritol phosphate, IPP: Isopentenyl diphosphate. Red font shows the deletion of the key enzymes. The metabolites in the green boxes represent the carbon sources. Red crosses indicate the disruption of metabolic pathways
